Organism: Vesicomyosocius okutanii subsp. Calyptogena okutanii (strain HA)

Member: Beta-ketoacyl-[acyl-carrier-protein] synthase III, gene fabH (COSY_0446), UniProt A5CWU7, EC 2.3.1.180
  malonyl-[ACP] + acetyl-CoA + H(+) = 3-oxobutanoyl-[ACP] + CO2 + CoA [RHEA:12080]
  Location: Cytoplasm
  Evidence for the pathway: by sequence model

Pathway: fatty acid biosynthesis (lipid metabolism) in Vesicomyosocius okutanii subsp. Calyptogena okutanii (strain HA).
